OSBP2 (Homo sapiens): relations recorded in PhosphoSitePlus

OSBP2 has its phosphorylation controlled by CDK1 [PMID 23186163, 23749302, 30925160]; CSNK1A1 [PMID 23186163, 23749302, 30925160]; GSK3A [PMID 23186163, 23749302, 30925160]; GSK3B [PMID 23186163, 23749302, 30925160]; MAPK10 [PMID 23186163, 23749302, 30925160]; MAPK3 [PMID 23186163, 23749302, 30925160]; MAPK8 [PMID 23186163, 23749302, 30925160].